Organism: Homo sapiens

Receptors in cell-cell communication lists:
CXCR2 (C-X-C chemokine receptor type 2): listed by CellCall (via LIANA), CellChatDB (via LIANA), CellChatDB v2, CellPhoneDB (via LIANA), CellPhoneDB v5, CellTalkDB, Cellinker (via LIANA), ConnectomeDB2025, Guide to Pharmacology (via LIANA), ICELLNET (via LIANA), ICELLNET v2, Kirouac 2010 (via LIANA), LIANA consensus, LRdb, NicheNet v1, NicheNet v2, OmniPath ligrecextra, Pavlicev 2017, Qiao 2014, Ramilowski 2015, connectomeDB2020, iTALK; CXCL signalling; secreted signaling; KEGG: hsa04060; Signaling by Chemokines; ligand-receptor; Chemokine: CXC; secreted ligand; literature supported; stimulation; cytokine; PMID 24218476, 22633458, 24335961, 1427896, 8702798, 8195702, 8137938, 10699158, 8550564, 9126332, 16189514
CXCR1 (C-X-C chemokine receptor type 1): listed by CellCall (via LIANA), CellPhoneDB (via LIANA), CellPhoneDB v5, CellTalkDB, Cellinker (via LIANA), ConnectomeDB2025, ICELLNET (via LIANA), ICELLNET v2, LIANA consensus, LRdb, NicheNet v1, NicheNet v2, OmniPath ligrecextra, Qiao 2014, Ramilowski 2015, connectomeDB2020, iTALK; Signaling by Chemokines; ligand-receptor; Chemokine: CXC; secreted ligand; literature supported; stimulation; cytokine; PMID 24218476, 22633458, 24335961, 1427896, 8137938, 8195702, 9373270, 16189514, 8702798
ACKR1 (Atypical chemokine receptor 1): listed by CellTalkDB, ICELLNET (via LIANA), ICELLNET v2, LIANA consensus, LRdb, NicheNet v2, OmniPath ligrecextra; Chemokine; PMID 22633458, 10699158
ADRA2A (Alpha-2A adrenergic receptor): listed by CellTalkDB, LIANA consensus, LRdb, NicheNet v1, NicheNet v2, OmniPath ligrecextra; predicted; PMID 32196115
GRM7 (Metabotropic glutamate receptor 7): listed by CellTalkDB, LIANA consensus, LRdb, NicheNet v1, NicheNet v2, OmniPath ligrecextra; predicted; PMID 32196115
MTNR1A (Melatonin receptor type 1A): listed by CellTalkDB, LIANA consensus, LRdb, NicheNet v1, NicheNet v2, OmniPath ligrecextra; predicted; PMID 32196115
DARC: listed by Ramilowski 2015, iTALK; putative; cytokine
GABBR1 (Gamma-aminobutyric acid type B receptor subunit 1): listed by NicheNet v1, Qiao 2014; predicted
IL7R (Interleukin-7 receptor subunit alpha): listed by NicheNet v1, Qiao 2014; predicted
OPRD1 (Delta-type opioid receptor): listed by NicheNet v1, NicheNet v2; predicted
OPRM1 (Mu-type opioid receptor): listed by NicheNet v1, NicheNet v2; predicted
ACKR3 (Atypical chemokine receptor 3): listed by NicheNet v1; predicted
ADORA1 (Adenosine receptor A1): listed by NicheNet v1; predicted
ADORA3 (Adenosine receptor A3): listed by NicheNet v1; predicted
ADRA1B (Alpha-1B adrenergic receptor): listed by Qiao 2014
ADRA2B (Alpha-2B adrenergic receptor): listed by NicheNet v1; predicted
ADRA2C (Alpha-2C adrenergic receptor): listed by NicheNet v1; predicted
AGTR2 (Type-2 angiotensin II receptor): listed by NicheNet v1; predicted
APLNR (Apelin receptor): listed by NicheNet v1; predicted
BDKRB1 (B1 bradykinin receptor): listed by NicheNet v1; predicted
BDKRB2 (B2 bradykinin receptor): listed by NicheNet v1; predicted
C3AR1 (C3a anaphylatoxin chemotactic receptor): listed by NicheNet v1; predicted
C5AR1 (C5a anaphylatoxin chemotactic receptor 1): listed by NicheNet v1; predicted
CASR (Extracellular calcium-sensing receptor): listed by NicheNet v1; predicted
CCR1 (C-C chemokine receptor type 1): listed by NicheNet v1; predicted
CCR10 (C-C chemokine receptor type 10): listed by NicheNet v1; predicted
CCR2 (C-C chemokine receptor type 2): listed by NicheNet v1; predicted
CCR3 (C-C chemokine receptor type 3): listed by NicheNet v1; predicted
CCR4 (C-C chemokine receptor type 4): listed by NicheNet v1; predicted
CCR5 (C-C chemokine receptor type 5): listed by NicheNet v1; predicted
CCR6 (C-C chemokine receptor type 6): listed by NicheNet v1; predicted
CCR7 (C-C chemokine receptor type 7): listed by NicheNet v1; predicted
CCR8 (C-C chemokine receptor type 8): listed by NicheNet v1; predicted
CCR9 (C-C chemokine receptor type 9): listed by NicheNet v1; predicted
CHRM2 (Muscarinic acetylcholine receptor M2): listed by NicheNet v1; predicted
CHRM4 (Muscarinic acetylcholine receptor M4): listed by NicheNet v1; predicted
CNR1 (Cannabinoid receptor 1): listed by NicheNet v1; predicted
CNR2 (Cannabinoid receptor 2): listed by NicheNet v1; predicted
CXCR3 (C-X-C chemokine receptor type 3): listed by NicheNet v1; predicted
CXCR4 (C-X-C chemokine receptor type 4): listed by NicheNet v1; predicted
CXCR5 (C-X-C chemokine receptor type 5): listed by NicheNet v1; predicted
CXCR6 (C-X-C chemokine receptor type 6): listed by NicheNet v1; predicted
DERL1 (Derlin-1): listed by Qiao 2014
DRD2 (Dopamine receptor D2): listed by NicheNet v1; predicted
DRD3 (Dopamine receptor D3): listed by NicheNet v1; predicted
DRD4 (Dopamine receptor D4): listed by NicheNet v1; predicted
F2 (Prothrombin): listed by Qiao 2014
FPR1 (N-formyl peptide receptor 1): listed by NicheNet v1; predicted
FPR2 (N-formyl peptide receptor 2): listed by NicheNet v1; predicted
FUZ (Protein fuzzy homolog): listed by Pavlicev 2017
GABBR2 (Gamma-aminobutyric acid type B receptor subunit 2): listed by NicheNet v1; predicted
GALR1 (Galanin receptor type 1): listed by NicheNet v1; predicted
GALR2 (Galanin receptor type 2): listed by NicheNet v1; predicted
GALR3 (Galanin receptor type 3): listed by NicheNet v1; predicted
GPER1 (G protein-coupled estrogen receptor 1): listed by NicheNet v1; predicted
GPR17 (Uracil nucleotide/cysteinyl leukotriene receptor): listed by NicheNet v1; predicted
GPR18 (N-arachidonyl glycine receptor): listed by NicheNet v1; predicted
GPR55 (G protein-coupled receptor 55): listed by NicheNet v1; predicted
GRM2 (Metabotropic glutamate receptor 2): listed by NicheNet v1; predicted
GRM3 (Metabotropic glutamate receptor 3): listed by NicheNet v1; predicted
GRM4 (Metabotropic glutamate receptor 4): listed by NicheNet v1; predicted
GRM6 (Metabotropic glutamate receptor 6): listed by NicheNet v1; predicted
GRM8 (Metabotropic glutamate receptor 8): listed by NicheNet v1; predicted
HCAR1 (Hydroxycarboxylic acid receptor 1): listed by NicheNet v1; predicted
HCAR2 (Hydroxycarboxylic acid receptor 2): listed by NicheNet v1; predicted
HCAR3 (Hydroxycarboxylic acid receptor 3): listed by NicheNet v1; predicted
HRH3 (Histamine H3 receptor): listed by NicheNet v1; predicted
HRH4 (Histamine H4 receptor): listed by NicheNet v1; predicted
HTR1A (5-hydroxytryptamine receptor 1A): listed by NicheNet v1; predicted
HTR1B (5-hydroxytryptamine receptor 1B): listed by NicheNet v1; predicted
HTR1D (5-hydroxytryptamine receptor 1D): listed by NicheNet v1; predicted
HTR1F (5-hydroxytryptamine receptor 1F): listed by NicheNet v1; predicted
HTR5A (5-hydroxytryptamine receptor 5A): listed by NicheNet v1; predicted
ITGA2 (Integrin alpha-2): listed by Qiao 2014
ITGB5 (Integrin beta-5): listed by Qiao 2014
KRT1 (Keratin, type II cytoskeletal 1): listed by Qiao 2014
LPAR1 (Lysophosphatidic acid receptor 1): listed by NicheNet v1; predicted
LPAR2 (Lysophosphatidic acid receptor 2): listed by NicheNet v1; predicted
LPAR3 (Lysophosphatidic acid receptor 3): listed by NicheNet v1; predicted
LPAR5 (Lysophosphatidic acid receptor 5): listed by NicheNet v1; predicted
MCHR1 (Melanin-concentrating hormone receptor 1): listed by NicheNet v1; predicted
MTNR1B (Melatonin receptor type 1B): listed by NicheNet v1; predicted
NA: listed by iTALK; cytokine
NCOA3 (Nuclear receptor coactivator 3): listed by Qiao 2014
NMUR1 (Neuromedin-U receptor 1): listed by NicheNet v1; predicted
NMUR2 (Neuromedin-U receptor 2): listed by NicheNet v1; predicted
NPBWR1 (Neuropeptides B/W receptor type 1): listed by NicheNet v1; predicted
NPY1R (Neuropeptide Y receptor type 1): listed by NicheNet v1; predicted
NPY2R (Neuropeptide Y receptor type 2): listed by NicheNet v1; predicted
NPY4R (Neuropeptide Y receptor type 4): listed by NicheNet v1; predicted
NPY5R (Neuropeptide Y receptor type 5): listed by NicheNet v1; predicted
OPRK1 (Kappa-type opioid receptor): listed by NicheNet v1; predicted
OPRL1 (Nociceptin receptor): listed by NicheNet v1; predicted
OR2T6 (Olfactory receptor 2T6): listed by Qiao 2014
OR3A2 (Olfactory receptor 3A2): listed by Qiao 2014
OR8D2 (Olfactory receptor 8D2): listed by Qiao 2014
OXGR1 (2-oxoglutarate receptor 1): listed by NicheNet v1; predicted
P2RY12 (P2Y purinoceptor 12): listed by NicheNet v1; predicted
P2RY13 (P2Y purinoceptor 13): listed by NicheNet v1; predicted
P2RY14 (P2Y purinoceptor 14): listed by NicheNet v1; predicted
P2RY4 (P2Y purinoceptor 4): listed by NicheNet v1; predicted
PTGDR2 (Prostaglandin D2 receptor 2): listed by NicheNet v1; predicted
PTGER3 (Prostaglandin E2 receptor EP3 subtype): listed by NicheNet v1; predicted
RXFP3 (Relaxin-3 receptor 1): listed by NicheNet v1; predicted
RXFP4 (Relaxin-3 receptor 2): listed by NicheNet v1; predicted
RYR2 (Ryanodine receptor 2): listed by Qiao 2014
S1PR1 (Sphingosine 1-phosphate receptor 1): listed by NicheNet v1; predicted
S1PR2 (Sphingosine 1-phosphate receptor 2): listed by NicheNet v1; predicted
S1PR3 (Sphingosine 1-phosphate receptor 3): listed by NicheNet v1; predicted
S1PR4 (Sphingosine 1-phosphate receptor 4): listed by NicheNet v1; predicted
S1PR5 (Sphingosine 1-phosphate receptor 5): listed by NicheNet v1; predicted
SLC1A5 (Neutral amino acid transporter B(0)): listed by Qiao 2014
SSTR1 (Somatostatin receptor type 1): listed by NicheNet v1; predicted
SSTR2 (Somatostatin receptor type 2): listed by NicheNet v1; predicted
SSTR3 (Somatostatin receptor type 3): listed by NicheNet v1; predicted
SSTR4 (Somatostatin receptor type 4): listed by NicheNet v1; predicted
SSTR5 (Somatostatin receptor type 5): listed by NicheNet v1; predicted
SUCNR1 (Succinate receptor 1): listed by NicheNet v1; predicted
TAS2R1 (Taste receptor type 2 member 1): listed by NicheNet v1; predicted
TAS2R10 (Taste receptor type 2 member 10): listed by NicheNet v1; predicted
TAS2R13 (Taste receptor type 2 member 13): listed by NicheNet v1; predicted
TAS2R14 (Taste receptor type 2 member 14): listed by NicheNet v1; predicted
TAS2R16 (Taste receptor type 2 member 16): listed by NicheNet v1; predicted
TAS2R3 (Taste receptor type 2 member 3): listed by NicheNet v1; predicted
TAS2R31 (Taste receptor type 2 member 31): listed by NicheNet v1; predicted
TAS2R38 (Taste receptor type 2 member 38): listed by NicheNet v1; predicted
TAS2R39 (Taste receptor type 2 member 39): listed by NicheNet v1; predicted
TAS2R4 (Taste receptor type 2 member 4): listed by NicheNet v1; predicted
TAS2R40 (Taste receptor type 2 member 40): listed by NicheNet v1; predicted
TAS2R41 (Taste receptor type 2 member 41): listed by NicheNet v1; predicted
TAS2R46 (Taste receptor type 2 member 46): listed by NicheNet v1; predicted
TAS2R60 (Taste receptor type 2 member 60): listed by NicheNet v1; predicted
TAS2R7 (Taste receptor type 2 member 7): listed by NicheNet v1; predicted
THRAP3 (Thyroid hormone receptor-associated protein 3): listed by Qiao 2014

Ligand: PPBP
Protein name: Platelet basic protein